Pathway figure: Improving gemcitabine-mediated radiosensitization using molecularly targeted therapy: A review
Paper: Improving gemcitabine-mediated radiosensitization using molecularly targeted therapy: A review. Meredith A. Morgan, et al. Clin Cancer Res. ;14(21):6744-6750. PMC2697824, F3
Text mining of the figure suggests these Homo sapiens genes: ATM, ATR, EGFR, CDC25A, RAD51

Caption: Radiation-induced double strand breaks or gemcitabine-induced replication stress trigger the activation of ataxia telangiectasia mutated (ATM) and ATM and Rad3-related (ATR) kinases, respectively (). Active ATM/ATR phosphorylate and activate Chk1 and Chk2 (-) which phosphorylate Cdc25 phosphatases, leading to their inactivation through degradation (Cdc25A) or cytoplasmic sequestration (Cdc25C) (, ). In the absence of Cdc25 phosphatase activity, cyclin dependent kinases (Cdk1 and Cdk2) remain bound by inhibitory phosphorylations, resulting in arrest of the cell cycle at G1/S, intra-S, or G2/M. Treatment of cells with gemcitabine prior to radiation results in radiosensitization that can be attributed to a number of events (Box 1), including dATP depletion and S-phase arrest. Inhibition of Chk1 sensitizes cells to gemcitabine and radiation by a number of potential mechanisms including abrogation of cell cycle arrest, premature mitotic entry, and inhibition of Rad 51 focus formation resulting in impaired homologous recombination repair (HRR).EGFR is phosphorylated in response to radiation or gemcitabine by an unknown mechanism(s) (). Radiation triggers translocation of EGFR into the nucleus (, ). This process coincides with transport of Ku70/80 and protein phosphatase 1 into the nucleus, resulting in increases in DNA-PK, repair of DNA-strand breaks (NHEJ; nonhomologous endjoining), and cell survival. Activation of EGFR in response to gemcitabine can also result in activation of the survival signal AKT (). Activating Ras mutations can result in activation of Ras-dependent pathways, such as PI3K/AKT, even in the presence of EGFR inhibitors. EGFR inhibitors prevent gemcitabine and/or radiation-mediated EGFR signaling and are thought to impair cell survival signals and DNA repair. EGFR inhibition blocks nuclear transport of EGFR and DNA-PK activity (, ). In some instances, phosphorylation of EGFR by gemcitabine promotes ubiquitination of the receptor leading to degradation along a proteosome/lysosome pathway (). EGFR degradation results in down-regulation of the survival signal pAKT, leading to apoptosis. Blocking EGFR degradation at various steps of this pathway reduces gemcitabine-mediated cytotoxicity. Whether an EGFR-activating insult leads to cell survival or cell death may ultimately be determined by the severity and duration of the stress. The colored arrows indicate the effects mediated by gemcitabine (red) versus radiation (blue). Dotted lines indicate less pronounced effects.
